Alpha-ribazole biosynthesis in Bacteroides fragilis (strain ATCC 25285 / DSM 2151 / CCUG 4856 / JCM 11019 / LMG 10263 / NCTC 9343 / Onslow / VPI 2553 / EN-2)

Class: Nucleoside biosynthesis

Sub-pathway: alpha-ribazole from 5,6-dimethylbenzimidazole
Step 1 of 2: Nicotinate-nucleotide--dimethylbenzimidazole phosphoribosyltransferase, gene cobT (BF2519), UniProt Q5LCE6, EC 2.4.2.21
  5,6-dimethylbenzimidazole + nicotinate beta-D-ribonucleotide = alpha-ribazole 5'-phosphate + nicotinate + H(+) [RHEA:11196]
  Evidence for the pathway: by sequence model
